Carcinoma of lung
Organism: Homo sapiens
Source: DisGeNet, disease

Members (20):
BRAF, BRCA2, CCND2, CSNK2A3, EGFR, EPHA3, ERBB2, ERCC1, KRAS, MXRA5, NTRK2, NTRK3, PIK3CA, PTEN, RAD21, RICTOR, RIT1, SLC67A1, TP53, TP63